Regulated entity: TDRD3-TOP3B type IA topoisomerase complex
Type: complex
Organism: Homo sapiens
Identifier: SIGNOR-C623
Members: TDRD3, TOP3B

Curated causal relations that act on it:
1. TDRD3 (Tudor domain-containing protein 3) is a component of TDRD3-TOP3B type IA topoisomerase complex (complex).
  Evidence (PMID 24507716; Homo sapiens): The TDRD3-TOP3B complex is recruited to the c-MYC gene promoter primarily by the H4R3me2a mark, and the complex promotes c-MYC gene expression.
2. TOP3B (DNA topoisomerase 3-beta-1) is a component of TDRD3-TOP3B type IA topoisomerase complex (complex).
  Evidence (PMID 24507716; Homo sapiens): The TDRD3-TOP3B complex is recruited to the c-MYC gene promoter primarily by the H4R3me2a mark, and the complex promotes c-MYC gene expression.